RHEA:14441: gentamicin 3-N-acetyltransferase

Enzyme classification: EC 2.3.1.60, gentamicin 3-N-acetyltransferase
Equation: gentamicin C + acetyl-CoA = N(3)-acetylgentamycin C + CoA + H(+)
Left side:
- gentamicin C [gentamicin C(5+)]: CHEBI:75616; formula C19H42N5O7R2, charge 5; SMILES *[NH2+][C@H](*)[C@@H]1CC[C@@H]([NH3+])[C@@H](O[C@H]2[C@H](O)[C@@H](O[C@H]3OC[C@](C)(O)[C@H]([NH2+]C)[C@H]3O)[C@H]([NH3+])C[C@@H]2[NH3+])O1
- acetyl-CoA [acetyl-CoA(4−)]: CHEBI:57288; formula C23H34N7O17P3S, charge -4; SMILES CC(=O)SCCNC(=O)CCNC(=O)[C@H](O)C(C)(C)COP(=O)([O-])OP(=O)([O-])OC[C@H]1O[C@@H](n2cnc3c(N)ncnc32)[C@H](O)[C@@H]1OP(=O)([O-])[O-]
Right side:
- N(3)-acetylgentamycin C [N3'-acetylgentamycin C(4+)]: CHEBI:75617; formula C21H43N5O8R2, charge 4; SMILES *[NH2+][C@H](*)[C@@H]1CC[C@@H]([NH3+])[C@@H](O[C@H]2[C@H](O)[C@@H](O[C@H]3OC[C@](C)(O)[C@H]([NH2+]C)[C@H]3O)[C@H]([NH3+])C[C@@H]2NC(C)=O)O1
- CoA [coenzyme A(4−)]: CHEBI:57287; formula C21H32N7O16P3S, charge -4; SMILES CC(C)(COP(=O)([O-])OP(=O)([O-])OC[C@H]1O[C@@H](n2cnc3c(N)ncnc32)[C@H](O)[C@@H]1OP(=O)([O-])[O-])[C@@H](O)C(=O)NCCC(=O)NCCS
- H(+) [hydron]: CHEBI:15378; formula H, charge 1; SMILES [H+]
Reaction SMILES (left to right): *[NH2+][C@H](*)[C@]1([H])CC[C@@H]([NH3+])[C@@H](O[C@H]2[C@H](O)[C@@H](O[C@H]3OC[C@](C)(O)[C@H]([NH2+]C)[C@H]3O)[C@H]([NH3+])C[C@@H]2[NH3+])O1.CC(=O)SCCNC(=O)CCNC(=O)[C@H](O)C(C)(C)COP(=O)([O-])OP(=O)([O-])OC[C@H]1O[C@@H](N2C=NC3=C2N=CN=C3N)[C@H](O)[C@@H]1OP(=O)([O-])[O-]>>*[NH2+][C@H](*)[C@]1([H])CC[C@@H]([NH3+])[C@@H](O[C@H]2[C@H](O)[C@@H](O[C@H]3OC[C@](C)(O)[C@H]([NH2+]C)[C@H]3O)[C@H]([NH3+])C[C@@H]2NC(C)=O)O1.CC(C)(COP(=O)([O-])OP(=O)([O-])OC[C@H]1O[C@@H](N2C=NC3=C2N=CN=C3N)[C@H](O)[C@@H]1OP(=O)([O-])[O-])[C@@H](O)C(=O)NCCC(=O)NCCS.[H+]
Status: approved, chemically balanced.
Gene Ontology function: GO:0046353 aminoglycoside 3-N-acetyltransferase activity
Cross-references: MetaCyc GENTAMICIN-3-N-ACETYLTRANSFERASE-RXN; KEGG R03767

Enzymes curated in Swiss-Prot (1 proteins, 1 organisms):
- Pseudomonas aeruginosa: aacC1, Gentamicin 3-N-acetyltransferase (P23181)

Literature: PMID:6281224, PMID:820250, PMID:764855
